Domain‐Targeted RNAi of VeA Reveals Its Essential Role in the Fusarium oxysporum–Pseudostellaria heterophylla Interaction
Domain‐Targeted RNAi of VeA Reveals Its Essential Role in the Fusarium oxysporum–Pseudostellaria heterophylla Interaction. Zhen Fang, et al. Mol Plant Pathol. 2026 Apr;27(4). PMC13109616, F6

This schematic diagram illustrates the biological phenotypes and disease resistance mechanisms of the VeA silencing mutants (ΔVeA‐1 and ΔVeA‐2), which target the functional domains of the VeA gene (Velvet protein and nuclear localization signal, NLS) in Fusarium oxysporum f. sp. pseudostellariae. The left panel shows that, compared with the wild type (WT), the mutants exhibit impaired vegetative growth, reduced conidiation and attenuated pathogenicity. The right panel depicts their disease resistance effect on Pseudostellaria heterophylla, achieved through the intracellular pathway in which small interfering RNA (siRNA) and Argonaute (Ago) proteins act on messenger RNA (mRNA), thereby alleviating root rot, maintaining normal plant morphology and reducing reactive oxygen species (ROS) accumulation
